Pathway: agmatine biosynthesis
Organism: Halalkalibacterium halodurans (strain ATCC BAA-125 / DSM 18197 / FERM 7344 / JCM 9153 / C-125) (Bacillus halodurans)

Class: Amine and polyamine biosynthesis

Sub-pathway: agmatine from L-arginine
Step 1 of 1: Arginine decarboxylase, gene speA (BH2640), UniProt Q9K9K5, EC 4.1.1.19
  L-arginine + H(+) = agmatine + CO2 [RHEA:17641]
  Cofactors: pyridoxal 5'-phosphate
  Location: Cytoplasm
  Function: Catalyzes the formation of agmatine from arginine.
